Biosynthesis of secondary metabolites (part 26 of 29)
KEGG reference pathway map01110

Further reactions:
7(1)-Hydroxychlorophyllide a <=> Chlorophyllide b. Reaction R08915: 7(1)-Hydroxychlorophyllide a + NADP+ <=> Chlorophyllide b + NADPH + H+ [EC 1.1.1.294]. Catalysed by chlorophyll(ide) b reductase (NOL, NYC1, K13606).
Reaction R09066: 7(1)-Hydroxychlorophyllide a <=> Chlorophyllide.
Chlorophyllide <=> Pheophorbide a. Reaction R09033: Chlorophyllide + 2 H+ <=> Pheophorbide a + Magnesium cation [EC 4.99.1.10]. Catalysed by magnesium dechelatase (SGR, SGRL, K22013).
Pheophorbide a <=> Red chlorophyll catabolite. Reaction R08921: Pheophorbide a + 2 Reduced ferredoxin + 2 H+ + Oxygen <=> Red chlorophyll catabolite + 2 Oxidized ferredoxin [EC 1.14.15.17]. Catalysed by pheophorbide a oxygenase (PAO, ACD1, K13071).
Pheophorbide a <=> Pyropheophorbide a. Reaction R08974: Pheophorbide a + H2O <=> Pyropheophorbide a + Methanol + CO2 [EC 3.1.1.82]. Catalysed by pheophorbidase (PPD, MES16, K13544).
Chlorophyllide <=> 3-Vinylbacteriochlorophyllide a. Reaction R09053: Chlorophyllide + 2 Reduced ferredoxin + ATP + H2O + 2 H+ <=> 3-Vinylbacteriochlorophyllide a + 2 Oxidized ferredoxin + ADP + Orthophosphate [EC 1.3.7.15]. Catalysed by 3,8-divinyl chlorophyllide a/chlorophyllide a reductase subunit X (bchX, K11333); 3,8-divinyl chlorophyllide a/chlorophyllide a reductase subunit Y (bchY, K11334); 3,8-divinyl chlorophyllide a/chlorophyllide a reductase subunit Z (bchZ, K11335).
3-Vinylbacteriochlorophyllide a <=> 3-Hydroxyethylbacteriochlorophyllide a. Reaction R09054: 3-Vinylbacteriochlorophyllide a + H2O <=> 3-Hydroxyethylbacteriochlorophyllide a [EC 4.2.1.165]. Catalysed by 3-vinyl bacteriochlorophyllide hydratase (bchF, K11336).
3-Hydroxyethylbacteriochlorophyllide a <=> Bacteriochlorophyllide a. Reaction R09055: 3-Hydroxyethylbacteriochlorophyllide a + NAD+ <=> Bacteriochlorophyllide a + NADH + H+ [EC 1.1.1.396]. Catalysed by bacteriochlorophyllide a dehydrogenase (bchC, K11337).
Bacteriochlorophyllide a <=> Geranylgeranyl bacteriochlorophyllide a. Reaction R11514: Geranylgeranyl diphosphate + Bacteriochlorophyllide a <=> Geranylgeranyl bacteriochlorophyllide a + Diphosphate [EC 2.5.1.133]. Catalysed by chlorophyll/bacteriochlorophyll a synthase (chlG, bchG, K04040).
Chlorophyllide <=> 3-Hydroxyethylchlorophyllide a. Reaction R09059: Chlorophyllide + H2O <=> 3-Hydroxyethylchlorophyllide a [EC 4.2.1.165]. Catalysed by 3-vinyl bacteriochlorophyllide hydratase (bchF, K11336).
3-Hydroxyethylchlorophyllide a <=> 3-Hydroxyethylbacteriochlorophyllide a. Reaction R09060: 3-Hydroxyethylchlorophyllide a + 2 Reduced ferredoxin + ATP + H2O + 2 H+ <=> 3-Hydroxyethylbacteriochlorophyllide a + 2 Oxidized ferredoxin + ADP + Orthophosphate [EC 1.3.7.15]. Catalysed by 3,8-divinyl chlorophyllide a/chlorophyllide a reductase subunit X (bchX, K11333); 3,8-divinyl chlorophyllide a/chlorophyllide a reductase subunit Y (bchY, K11334); 3,8-divinyl chlorophyllide a/chlorophyllide a reductase subunit Z (bchZ, K11335).
Chlorophyllide <=> 8-Ethyl-12-methyl-3-vinylbacteriochlorophyllide d. Reaction R09061: Chlorophyllide + H2O <=> 8-Ethyl-12-methyl-3-vinylbacteriochlorophyllide d + Methanol + CO2 [EC 3.1.1.100]. Catalysed by chlorophyllide a hydrolase (bciC, K21058).
8-Ethyl-12-methyl-3-vinylbacteriochlorophyllide d <=> 8,12-Diethyl-3-vinylbacteriochlorophyllide d. Reaction R11507: 8-Ethyl-12-methyl-3-vinylbacteriochlorophyllide d + S-Adenosyl-L-methionine <=> 8,12-Diethyl-3-vinylbacteriochlorophyllide d + S-Adenosyl-L-homocysteine [EC 2.1.1.331]. Catalysed by bacteriochlorophyllide d C-12(1)-methyltransferase (bchR, K13602).
8,12-Diethyl-3-vinylbacteriochlorophyllide d <=> 12-Ethyl-8-propyl-3-vinylbacteriochlorophyllide d. Reaction R11508: 8,12-Diethyl-3-vinylbacteriochlorophyllide d + S-Adenosyl-L-methionine <=> 12-Ethyl-8-propyl-3-vinylbacteriochlorophyllide d + S-Adenosyl-L-homocysteine [EC 2.1.1.332]. Catalysed by bacteriochlorophyllide d C-8(2)-methyltransferase (bchQ, K13601).
12-Ethyl-8-propyl-3-vinylbacteriochlorophyllide d <=> 12-Ethyl-8-isobutyl-3-vinylbacteriochlorophyllide d. Reaction R11509: 12-Ethyl-8-propyl-3-vinylbacteriochlorophyllide d + S-Adenosyl-L-methionine <=> 12-Ethyl-8-isobutyl-3-vinylbacteriochlorophyllide d + S-Adenosyl-L-homocysteine [EC 2.1.1.332]. Catalysed by bacteriochlorophyllide d C-8(2)-methyltransferase (bchQ, K13601).
12-Ethyl-8-isobutyl-3-vinylbacteriochlorophyllide d <=> 12-Ethyl-8-isobutylbacteriochlorophyllide d. Reaction R11513: 12-Ethyl-8-isobutyl-3-vinylbacteriochlorophyllide d + H2O <=> 12-Ethyl-8-isobutylbacteriochlorophyllide d [EC 4.2.1.169]. Catalysed by 3-vinyl bacteriochlorophyllide hydratase (bchV, K13603).
12-Ethyl-8-propyl-3-vinylbacteriochlorophyllide d <=> 12-Ethyl-8-propylbacteriochlorophyllide d. Reaction R11512: 12-Ethyl-8-propyl-3-vinylbacteriochlorophyllide d + H2O <=> 12-Ethyl-8-propylbacteriochlorophyllide d [EC 4.2.1.169]. Catalysed by 3-vinyl bacteriochlorophyllide hydratase (bchV, K13603).
8,12-Diethyl-3-vinylbacteriochlorophyllide d <=> 8,12-Diethylbacteriochlorophyllide d. Reaction R11511: 8,12-Diethyl-3-vinylbacteriochlorophyllide d + H2O <=> 8,12-Diethylbacteriochlorophyllide d [EC 4.2.1.169]. Catalysed by 3-vinyl bacteriochlorophyllide hydratase (bchV, K13603).
8-Ethyl-12-methyl-3-vinylbacteriochlorophyllide d <=> 8-Ethyl-12-methylbacteriochlorophyllide d. Reaction R11510: 8-Ethyl-12-methyl-3-vinylbacteriochlorophyllide d + H2O <=> 8-Ethyl-12-methylbacteriochlorophyllide d [EC 4.2.1.169]. Catalysed by 3-vinyl bacteriochlorophyllide hydratase (bchV, K13603).
Divinyl chlorophyllide a <=> Divinylprotochlorophyllide. Reaction R06286: Divinyl chlorophyllide a + NADP+ <=> Divinylprotochlorophyllide + NADPH + H+ [EC 1.3.1.33]. Catalysed by protochlorophyllide reductase (por, K00218).
10-Deacetylbaccatin III <=> Baccatin III. Reaction R06311: 10-Deacetylbaccatin III + Acetyl-CoA <=> Baccatin III + CoA [EC 2.3.1.167]. Catalysed by 10-deacetylbaccatin III 10-O-acetyltransferase (DBAT, K12926).
Baccatin III <=> 3'-N-Debenzoyl-2'-deoxytaxol. Reaction R08172: Baccatin III + beta-Phenylalanoyl-CoA <=> 3'-N-Debenzoyl-2'-deoxytaxol + CoA [EC 2.3.1.320, 2.3.2.-]. Catalysed by taxoid C-13 O-(3-amino-3-phenylpropanoyl)transferase (BAPT, K27849).
3'-N-Debenzoyl-2'-deoxytaxol <=> 3'-N-Debenzoyltaxol. Reaction R08173: 3'-N-Debenzoyl-2'-deoxytaxol + [Reduced NADPH---hemoprotein reductase] + Oxygen <=> 3'-N-Debenzoyltaxol + [Oxidized NADPH---hemoprotein reductase] + H2O [EC 1.14.14.193, 1.14.-.-]. Catalysed by taxol side chain-2'-hydroxylase (TB506, K28368).
3'-N-Debenzoyltaxol <=> Paclitaxel. Reaction R08171: 3'-N-Debenzoyltaxol + Benzoyl-CoA <=> Paclitaxel + CoA [EC 2.3.1.321, 2.3.1.-]. Catalysed by 3'-N-debenzoyltaxol N-benzoyltransferase (DBTNBT, K27850).
(-)-Epiafzelechin <=> Pelargonidin. Reaction R06541: (-)-Epiafzelechin + 2 NADP+ <=> Pelargonidin + 2 NADPH + H+ [EC 1.3.1.77]. Catalysed by anthocyanidin reductase (ANR, K08695).
(-)-Epicatechin <=> Cyanidin. Reaction R06542: (-)-Epicatechin + 2 NADP+ <=> Cyanidin + 2 NADPH + H+ [EC 1.3.1.77]. Catalysed by anthocyanidin reductase (ANR, K08695).
Cyanidin <=> Leucocyanidin. Reaction R05036: Cyanidin + Succinate + CO2 + 2 H2O <=> Leucocyanidin + 2-Oxoglutarate + Oxygen + H+ [EC 1.14.20.4]. Catalysed by anthocyanidin synthase (ANS, K05277).
Leucocyanidin <=> Taxifolin. Reaction R03636: Leucocyanidin + NADP+ <=> Taxifolin + NADPH + H+ [EC 1.1.1.219]. Catalysed by bifunctional dihydroflavonol 4-reductase/flavanone 4-reductase (DFR, K13082).
Leucocyanidin <=> Taxifolin. Reaction R05723: Leucocyanidin + 2-Oxoglutarate + Oxygen <=> Taxifolin + Succinate + CO2 + H2O [EC 1.14.20.4]. Catalysed by anthocyanidin synthase (ANS, K05277).
Leucocyanidin <=> (+)-Catechin. Reaction R06532: Leucocyanidin + NADPH + H+ <=> (+)-Catechin + NADP+ + H2O [EC 1.17.1.3]. Catalysed by leucoanthocyanidin reductase (LAR, K13081).
Cyanidin <=> Cyanidin 3-O-glucoside. Reaction R06535: Cyanidin + UDP-glucose <=> Cyanidin 3-O-glucoside + UDP [EC 2.4.1.115]. Catalysed by anthocyanidin 3-O-glucosyltransferase (BZ1, K12930).
Cyanidin 3-O-glucoside <=> Cyanidin 3-O-(6-O-p-coumaroyl)glucoside. Reaction R06544: Cyanidin 3-O-glucoside + p-Coumaroyl-CoA <=> Cyanidin 3-O-(6-O-p-coumaroyl)glucoside + CoA [EC 2.3.1.215]. Catalysed by anthocyanidin 3-O-glucoside 6''-O-acyltransferase (K21383).
Cyanidin 3-O-(6-O-p-coumaroyl)glucoside <=> Cyanidin 3-O-(6-O-p-coumaroyl)glucoside-5-O-glucoside. Reaction R06547: Cyanidin 3-O-(6-O-p-coumaroyl)glucoside + UDP-glucose <=> Cyanidin 3-O-(6-O-p-coumaroyl)glucoside-5-O-glucoside + UDP [EC 2.4.1.298]. Catalysed by anthocyanidin 3-O-glucoside 5-O-glucosyltransferase (UGT75C1, K12338).
Cyanidin 3-O-(6-O-p-coumaroyl)glucoside-5-O-glucoside <=> Malonylshisonin. Reaction R07910: Cyanidin 3-O-(6-O-p-coumaroyl)glucoside-5-O-glucoside + Malonyl-CoA <=> Malonylshisonin + CoA [EC 2.3.1.172]. Catalysed by anthocyanin 5-O-glucoside-6'''-O-malonyltransferase (5MaT1, K12934).
(-)-Epigallocatechin <=> Delphinidin. Reaction R06543: (-)-Epigallocatechin + 2 NADP+ <=> Delphinidin + 2 NADPH + H+ [EC 1.3.1.77]. Catalysed by anthocyanidin reductase (ANR, K08695).
Delphinidin <=> Leucodelphinidin. Reaction R05037: Delphinidin + Succinate + CO2 + 2 H2O <=> Leucodelphinidin + 2-Oxoglutarate + Oxygen + H+ [EC 1.14.20.4]. Catalysed by anthocyanidin synthase (ANS, K05277).
Leucodelphinidin <=> Dihydromyricetin. Reaction R05038: Leucodelphinidin + NADP+ <=> Dihydromyricetin + NADPH + H+ [EC 1.1.1.219]. Catalysed by bifunctional dihydroflavonol 4-reductase/flavanone 4-reductase (DFR, K13082).
Leucodelphinidin <=> (+)-Gallocatechin. Reaction R06533: Leucodelphinidin + NADPH + H+ <=> (+)-Gallocatechin + NADP+ + H2O [EC 1.17.1.3]. Catalysed by leucoanthocyanidin reductase (LAR, K13081).
Delphinidin <=> Delphinidin 3-O-glucoside. Reaction R06536: Delphinidin + UDP-glucose <=> Delphinidin 3-O-glucoside + UDP [EC 2.4.1.115]. Catalysed by anthocyanidin 3-O-glucosyltransferase (BZ1, K12930).
Delphinidin 3-O-glucoside <=> Delphinidin 3,5-diglucoside. Reaction R07911: Delphinidin 3-O-glucoside + UDP-glucose <=> Delphinidin 3,5-diglucoside + UDP [EC 2.4.1.298]. Catalysed by anthocyanidin 3-O-glucoside 5-O-glucosyltransferase (UGT75C1, K12338).
Delphinidin 3,5-diglucoside <=> Delphinidin 3-glucoside 5-caffoyl-glucoside. Reaction R07944: Delphinidin 3,5-diglucoside + Caffeoyl-CoA <=> Delphinidin 3-glucoside 5-caffoyl-glucoside + CoA [EC 2.3.1.153]. Catalysed by anthocyanin 5-aromatic acyltransferase (K12936).
Delphinidin 3-glucoside 5-caffoyl-glucoside <=> Albireodelphin. Reaction R07923: Delphinidin 3-glucoside 5-caffoyl-glucoside + UDP-glucose <=> Albireodelphin + UDP [EC 2.4.1.238]. Catalysed by anthocyanin 3'-O-beta-glucosyltransferase (K12939).
Reaction R07924: Albireodelphin <=> Gentiodelphin [EC 2.3.1.-].
Delphinidin 3-O-glucoside <=> Delphinidin 3,5-diglucoside. Reaction R10299: Delphinidin 3-O-glucoside + 1-O-Sinapoyl-beta-D-glucose <=> Delphinidin 3,5-diglucoside + Sinapate [EC 2.4.1.299]. Catalysed by cyanidin 3-O-glucoside 5-O-glucosyltransferase (acyl-glucose) (AA5GT, K17194).
Reaction R06599: Proansamycin X <=> 34a-Deoxy-rifamycin W.
Reaction R06991: 34a-Deoxy-rifamycin W <=> Rifamycin W.
Reaction R06992: Rifamycin W <=> Rifamycin W-hemiacetal.
Reaction R06994: Rifamycin W-hemiacetal <=> Demethyl-desacetyl-rifamycin S.
Reaction R06996: Demethyl-desacetyl-rifamycin S <=> 27-O-Demethyl-25-O-desacetylrifamycin SV.
27-O-Demethyl-25-O-desacetylrifamycin SV <=> 27-O-Demethylrifamycin SV. Reaction R06997: Acetyl-CoA + 27-O-Demethyl-25-O-desacetylrifamycin SV <=> CoA + 27-O-Demethylrifamycin SV. Catalysed by acetyltransferase (rif20, K16023).
27-O-Demethylrifamycin SV <=> Rifamycin. Reaction R06998: S-Adenosyl-L-methionine + 27-O-Demethylrifamycin SV <=> S-Adenosyl-L-homocysteine + Rifamycin [EC 2.1.1.315]. Catalysed by 27-O-demethylrifamycin SV methyltransferase (rif14, K15467).
Reaction R06999: Rifamycin <=> Rifamycin S.
Reaction R06993: Rifamycin W <=> Rifamycin Z.
Reaction R06995: Rifamycin Z <=> Demethyl-desacetyl-rifamycin S.
3,5-Dihydroxy-phenylglycine <=> 3,5-Dihydroxyphenylglyoxylate. Reaction R06634: 3,5-Dihydroxy-phenylglycine + 2-Oxoglutarate <=> 3,5-Dihydroxyphenylglyoxylate + L-Glutamate [EC 2.6.1.103]. Catalysed by (S)-3,5-dihydroxyphenylglycine transaminase (hpgT, nocG, K16423).
Links Tetrangomycin and Tetrangulol. Reaction R06650: Tetrangomycin <=> Tetrangulol + H2O. Non-enzymatic.
Reaction R06656: Tetrangomycin <=> Rabelomycin. Catalysed by bifunctional oxygenase/reductase (lndM2, K15930).
Urdamycinone B <=> 100-1. Reaction R06659: Urdamycinone B + dTDP-beta-L-rhodinose <=> 100-1 + dTDP. Catalysed by glycosyltransferase (urdGT1c, K15938).
100-1 <=> Urdamycin B. Reaction R06660: 100-1 + dTDP-D-olivose <=> Urdamycin B + dTDP [EC 2.4.1.-]. Catalysed by glycosyltransferase (urdGT1b, K15939).
Reaction R06661: Urdamycinone B <=> 104-2.
104-2 <=> 124-1. Reaction R06662: 104-2 + dTDP-beta-L-rhodinose + dTDP-D-olivose <=> 124-1 + 2 dTDP. Catalysed by glycosyltransferase (urdGT1c, K15938); glycosyltransferase (urdGT1b, K15939).
Urdamycinone F <=> Urdamycin F. Reaction R06664: Urdamycinone F + 2 dTDP-beta-L-rhodinose + dTDP-D-olivose <=> Urdamycin F + 3 dTDP. Catalysed by glycosyltransferase (urdGT1a, K15937); glycosyltransferase (urdGT1c, K15938); glycosyltransferase (urdGT1b, K15939).
Links Urdamycinone F and Aquayamycin. Reaction R06665: Urdamycinone F <=> Aquayamycin + H2O.
Aquayamycin <=> 100-2. Reaction R06666: Aquayamycin + dTDP-beta-L-rhodinose <=> 100-2 + dTDP. Catalysed by glycosyltransferase (urdGT1a, K15937).
100-2 <=> Urdamycin G. Reaction R06667: 100-2 + dTDP-beta-L-rhodinose <=> Urdamycin G + dTDP. Catalysed by glycosyltransferase (urdGT1c, K15938).
Urdamycin G <=> Urdamycin A. Reaction R06668: Urdamycin G + dTDP-D-olivose <=> Urdamycin A + dTDP [EC 2.4.1.-]. Catalysed by glycosyltransferase (urdGT1b, K15939).
Reaction R06724: sym-Homospermidine <=> Trachelanthamidine.
Reaction R06725: Trachelanthamidine <=> Retronecine.
Links Retronecine and Senecionine. Reaction R06726: Retronecine + 2 L-Isoleucine <=> Senecionine.
Senecionine <=> Senecionine N-oxide. Reaction R07373: Senecionine + NADPH + H+ + Oxygen <=> Senecionine N-oxide + NADP+ + H2O [EC 1.14.13.101]. Catalysed by senecionine N-oxygenase (SNO, K13608).
Cocaine <=> Ecgonine methyl ester. Reaction R06728: Cocaine + H2O <=> Ecgonine methyl ester + Benzoate [EC 3.1.1.1, 3.1.1.84]. Enzyme: carboxylesterase.
Ecgonine methyl ester <=> Ecgonone methyl ester. Reaction R10114: Ecgonine methyl ester + NADP+ <=> Ecgonone methyl ester + NADPH + H+ [EC 1.1.1.334]. Catalysed by methylecgonone reductase (MecgoR, K19651).
Reaction R06738: Nicotine <=> Nornicotine. Catalysed by nicotine N-demethylase (CYP82E, K25580).
(R)-Canadine <=> Berberine. Reaction R07169: (R)-Canadine + 2 NADP+ <=> Berberine + 2 NADPH + 2 H+ [EC 1.5.1.31]. Enzyme: berberine reductase.
Lathosterol <=> 7-Dehydrocholesterol. Reaction R07215: Lathosterol + 2 Ferrocytochrome b5 + Oxygen + 2 H+ <=> 7-Dehydrocholesterol + 2 Ferricytochrome b5 + 2 H2O [EC 1.14.19.20]. Catalysed by Delta7-sterol 5-desaturase (SC5DL, ERG3, K00227).
Links 7-Dehydrocholesterol and Vitamin D3. Reaction R03311: 7-Dehydrocholesterol + hn <=> Vitamin D3. Non-enzymatic.
Diplopterol <=> Squalene. Reaction R07323: Squalene + H2O <=> Diplopterol [EC 4.2.1.129]. Catalysed by squalene-hopene/tetraprenyl-beta-curcumene cyclase (shc, K06045).
Links 2'-Hydroxydihydrodaidzein and 3,9-Dihydroxypterocarpan. Reaction R07728: 2'-Hydroxydihydrodaidzein + NADPH + H+ <=> 3,9-Dihydroxypterocarpan + NADP+ + H2O.
3,9-Dihydroxypterocarpan <=> 3,6,9-Trihydroxypterocarpan. Reaction R03452: 3,9-Dihydroxypterocarpan + [Reduced NADPH---hemoprotein reductase] + Oxygen <=> 3,6,9-Trihydroxypterocarpan + [Oxidized NADPH---hemoprotein reductase] + H2O [EC 1.14.14.93]. Catalysed by 3,9-dihydroxypterocarpan 6a-monooxygenase (CYP93A1, K13261).
3,6,9-Trihydroxypterocarpan <=> 4-Glyceollidin. Reaction R07272: Dimethylallyl diphosphate + 3,6,9-Trihydroxypterocarpan <=> Diphosphate + 4-Glyceollidin [EC 2.5.1.36]. Enzyme: trihydroxypterocarpan dimethylallyltransferase.
4-Glyceollidin <=> (-)-Glyceollin I. Reaction R07197: 4-Glyceollidin + [Reduced NADPH---hemoprotein reductase] + Oxygen <=> (-)-Glyceollin I + [Oxidized NADPH---hemoprotein reductase] + 2 H2O [EC 1.14.14.135]. Enzyme: glyceollin synthase.
Phenyllactate <=> (R)-Phenyllactyl-CoA. Reaction R07796: (E)-Cinnamoyl-CoA + Phenyllactate <=> trans-Cinnamate + (R)-Phenyllactyl-CoA [EC 2.8.3.17]. Catalysed by cinnamoyl-CoA:phenyllactate CoA-transferase (fldA, K13607).
1,7-Dimethylxanthine <=> Caffeine. Reaction R07939: Caffeine + NADPH + Oxygen + H+ <=> 1,7-Dimethylxanthine + NADP+ + Formaldehyde + H2O [EC 1.14.13.179, 1.14.14.1]. Catalysed by cytochrome P450 family 1 subfamily A2 (CYP1A2, K07409); methylxanthine N3-demethylase (ndmB, K21723).
Reaction R07940: 1,7-Dimethylxanthine <=> 5-Acetylamino-6-formylamino-3-methyluracil [EC 2.3.1.5]. Catalysed by arylamine N-acetyltransferase (nat, K00622).
1,7-Dimethylxanthine <=> Caffeine. Reaction R07954: Caffeine + NADH + H+ + Oxygen <=> 1,7-Dimethylxanthine + NAD+ + Formaldehyde + H2O [EC 1.14.13.179]. Catalysed by methylxanthine N3-demethylase (ndmB, K21723).
1,7-Dimethylxanthine <=> 7-Methylxanthine. Reaction R07957: 1,7-Dimethylxanthine + NADH + H+ + Oxygen <=> 7-Methylxanthine + NAD+ + Formaldehyde + H2O [EC 1.14.13.178]. Catalysed by methylxanthine N1-demethylase (ndmA, K21722).
1,7-Dimethylxanthine <=> 7-Methylxanthine. Reaction R07958: 1,7-Dimethylxanthine + NADPH + H+ + Oxygen <=> 7-Methylxanthine + NADP+ + Formaldehyde + H2O [EC 1.14.13.178]. Catalysed by methylxanthine N1-demethylase (ndmA, K21722).
Links 1,7-Dimethylxanthine and 1-Methylxanthine. Reaction R07959: 1,7-Dimethylxanthine + NADH + H+ + Oxygen <=> 1-Methylxanthine + NAD+ + Formaldehyde + H2O [EC 1.13.12.-].
Links 1,7-Dimethylxanthine and 1-Methylxanthine. Reaction R07960: 1,7-Dimethylxanthine + NADPH + H+ + Oxygen <=> 1-Methylxanthine + NADP+ + Formaldehyde + H2O [EC 1.13.12.-].
1,7-Dimethylxanthine <=> 1,7-Dimethyluric acid. Reaction R07977: 1,7-Dimethylxanthine + Oxygen + H2O <=> 1,7-Dimethyluric acid + Hydrogen peroxide [EC 1.17.3.2]. Catalysed by xanthine dehydrogenase/oxidase (XDH, K00106).
Reaction R08411: L-Leucine <=> 3-Methylbutanoic acid.
Links 3-Methylbutanoic acid and Dolichotheline. Reaction R08412: L-Histidine + 3-Methylbutanoic acid <=> Dolichotheline.
Reaction R08414: (S)-2,3,4,5-Tetrahydropyridine-2-carboxylate <=> L-Pipecolate.
Reaction R08415: L-Pipecolate <=> 1-Indolizidinone.
Reaction R08417: 1-Indolizidinone <=> Slaframine.
Cocaine <=> Ecgonine methyl ester. Reaction R08430: Ecgonine methyl ester + Benzoyl-CoA <=> Cocaine + CoA [EC 2.3.1.334, 2.3.1.-]. Catalysed by cocaine synthase (K28301).
(+)-Bornyl diphosphate <=> (+)-Borneol. Reaction R08529: (+)-Bornyl diphosphate + H2O <=> (+)-Borneol + Diphosphate [EC 3.1.7.3]. Enzyme: monoterpenyl-diphosphatase.
(+)-Borneol <=> (+)-Camphor. Reaction R02944: (+)-Borneol + NAD+ <=> (+)-Camphor + NADH + H+ [EC 1.1.1.198]. Catalysed by (+)-borneol dehydrogenase (BDH, K29065).
Links L-Leucine and 3-Methylbutyraldehyde oxime. Reaction R08664: L-Leucine + 2 Oxygen + 2 NADPH + 2 H+ <=> 3-Methylbutyraldehyde oxime + 3 H2O + 2 NADP+ + CO2 [EC 1.14.13.-].
Links (R)-3-(4-Hydroxyphenyl)lactate and 4-Coumarate. Reaction R08766: (R)-3-(4-Hydroxyphenyl)lactate <=> 4-Coumarate + H2O [EC 4.2.1.-].
Links Benzoate and Salicylate. Reaction R08838: Benzoate + NADPH + Oxygen <=> Salicylate + NADP+ + H2O [EC 1.14.13.-].
Neamine <=> 6'-Dehydro-6'-oxoparomamine. Reaction R08897: Neamine + 2-Oxoglutarate <=> 6'-Dehydro-6'-oxoparomamine + L-Glutamate [EC 2.6.1.93]. Catalysed by neamine transaminase (btrB, K13553); neamine transaminase / neomycin C transaminase (neoN, K20567); neamine transaminase / 2'-deamino-2'-hydroxyneamine transaminase (kacL, K20568).
Neamine <=> 5''-Phosphoribostamycin. Reaction R08898: 5-Phospho-alpha-D-ribose 1-diphosphate + Neamine <=> Diphosphate + 5''-Phosphoribostamycin [EC 2.4.2.49]. Catalysed by neamine phosphoribosyltransferase (btrL, neoM, K13554).
5''-Phosphoribostamycin <=> Ribostamycin. Reaction R08899: 5''-Phosphoribostamycin + H2O <=> Ribostamycin + Orthophosphate [EC 3.1.3.88]. Catalysed by 5''-phosphoribostamycin phosphatase (btrP, neoI, K13555).
Ribostamycin <=> 2'''-N-Acetyl-6'''-deamino-6'''-hydroxyneomycin C. Reaction R08900: UDP-N-acetyl-alpha-D-glucosamine + Ribostamycin <=> UDP + 2'''-N-Acetyl-6'''-deamino-6'''-hydroxyneomycin C [EC 2.4.1.285]. Catalysed by UDP-N-acetyl-D-glucosamine:ribostamycin N-acetyl-D-glucosaminyltransferase (neoK, K13556).
2'''-N-Acetyl-6'''-deamino-6'''-hydroxyneomycin C <=> 6'''-Deamino-6'''-hydroxyneomycin C. Reaction R08901: 2'''-N-Acetyl-6'''-deamino-6'''-hydroxyneomycin C + H2O <=> 6'''-Deamino-6'''-hydroxyneomycin C + Acetate [EC 3.5.1.113]. Catalysed by 2'-N-acetylparomamine deacetylase / 2'''-acetyl-6'''-hydroxyneomycin deacetylase (neoL, K17078).
6'''-Deamino-6'''-hydroxyneomycin C <=> 6'''-Deamino-6'''-oxoneomycin C. Reaction R08902: 6'''-Deamino-6'''-hydroxyneomycin C + Oxygen <=> 6'''-Deamino-6'''-oxoneomycin C + Hydrogen peroxide [EC 1.1.3.44]. Catalysed by paromamine 6'-oxidase / 6'''-hydroxyneomycin C oxidase (neoG, neoQ, K20565).
Ribostamycin <=> 3''-Oxoribostamycin. Reaction R11265: Ribostamycin + NAD+ <=> 3''-Oxoribostamycin + NADH + H+ [EC 1.1.1.-]. Catalysed by NAD+-dependent dehydrogenase (btrE, K20569).
3''-Oxoribostamycin <=> Xylostasin. Reaction R11266: 3''-Oxoribostamycin + NADPH + H+ <=> Xylostasin + NADP+ [EC 1.1.1.-]. Catalysed by NADPH-dependent reductase (btrF, K20570).
Neomycin C <=> 6'''-Deamino-6'''-oxoneomycin C. Reaction R08903: Neomycin C + 2-Oxoglutarate <=> 6'''-Deamino-6'''-oxoneomycin C + L-Glutamate [EC 2.6.1.95]. Catalysed by neamine transaminase / neomycin C transaminase (neoN, K20567).
Reaction R08904: Neomycin C <=> Neomycin B [EC 5.1.3.-]. Catalysed by neomycin C epimerase (neoN, neoH, K13557).
Reaction R08989: Strigolactone ABC-rings <=> 5-Deoxystrigol.
Reaction R08990: 5-Deoxystrigol <=> Strigol [EC 1.14.13.-].
Umbelliferone <=> Demethylsuberosin. Reaction R08996: Umbelliferone + Dimethylallyl diphosphate <=> Demethylsuberosin + Diphosphate [EC 2.5.1.139]. Catalysed by umbelliferone 6-dimethylallyltransferase (PT, K21588).
Demethylsuberosin <=> Marmesin. Reaction R08997: Demethylsuberosin + [Reduced NADPH---hemoprotein reductase] + Oxygen <=> Marmesin + [Oxidized NADPH---hemoprotein reductase] + H2O [EC 1.14.14.66]. Catalysed by marmesin synthase (CYP76F112, K25522).
Marmesin <=> Psoralen. Reaction R08207: Marmesin + [Reduced NADPH---hemoprotein reductase] + Oxygen <=> Psoralen + [Oxidized NADPH---hemoprotein reductase] + Acetone + 2 H2O [EC 1.14.14.141]. Catalysed by psoralen synthase (CYP71AJ1, K21714).
Psoralen <=> Xanthotoxol. Reaction R08999: Psoralen + NADPH + Oxygen + H+ <=> Xanthotoxol + NADP+ + H2O [EC 1.14.14.-]. Catalysed by cytochrome P450 family 71 subfamily AZ (CYP71AZ, K25523).
Links Xanthotoxol and Xanthotoxin. Reaction R02982: S-Adenosyl-L-methionine + Xanthotoxol <=> S-Adenosyl-L-homocysteine + Xanthotoxin [EC 2.1.1.70]. Enzyme: 8-hydroxyfuranocoumarin 8-O-methyltransferase.
Xanthotoxin <=> 5-Hydroxyxanthotoxin. Reaction R12858: Xanthotoxin + [Reduced NADPH---hemoprotein reductase] + Oxygen <=> 5-Hydroxyxanthotoxin + [Oxidized NADPH---hemoprotein reductase] + H2O [EC 1.14.14.165]. Catalysed by indole-3-carbonyl nitrile 4-hydroxylase (CYP82C2, K23137).
5-Hydroxyxanthotoxin <=> Isopimpinellin. Reaction R08538: S-Adenosyl-L-methionine + 5-Hydroxyxanthotoxin <=> S-Adenosyl-L-homocysteine + Isopimpinellin [EC 2.1.1.69]. Catalysed by 5-hydroxyfuranocoumarin 5-O-methyltransferase (BMT, K21550).
